L-serine biosynthesis in Pectobacterium atrosepticum (strain SCRI 1043 / ATCC BAA-672) (Erwinia carotovora subsp. atroseptica)

Class: Amino-acid biosynthesis

Sub-pathway: L-serine from 3-phospho-D-glycerate
Step 2 of 3: Phosphoserine aminotransferase, gene serC (ECA2594), UniProt Q6D400, EC 2.6.1.52
  O-phospho-L-serine + 2-oxoglutarate = 3-phosphooxypyruvate + L-glutamate [RHEA:14329]
  4-(phosphooxy)-L-threonine + 2-oxoglutarate = (R)-3-hydroxy-2-oxo-4-phosphooxybutanoate + L-glutamate [RHEA:16573]
  Cofactors: pyridoxal 5'-phosphate
  Location: Cytoplasm
  Function: Catalyzes the reversible conversion of 3-phosphohydroxypyruvate to phosphoserine and of 3-hydroxy-2-oxo-4-phosphonooxybutanoate to phosphohydroxythreonine.
  Evidence for the pathway: by sequence model
